N-acetylglucosamine 6-Phosphate Deacetylase (nagA) Is Required for N-acetyl Glucosamine Assimilation in Gluconacetobacter xylinus
N-acetylglucosamine 6-Phosphate Deacetylase (nagA) Is Required for N-acetyl Glucosamine Assimilation in Gluconacetobacter xylinus . Vikas Yadav, et al. PLoS One. 2011;6(6):e18099. PMC3107205, F6

Reactions with open arrows occur in bacteria and reactions with filled arrow occur in eukaryotes while dotted arrow reactions are common in both bacteria and animals. Enzymes involved are as follows; 1: N-acetylglucosamine kinase; 2: N-acetylglucosamine-6-phosphate deacetylase; 3: Glucosamine kinase; 4: Phosphoglucosamine mutase; 5: Glucosamine-6-phosphate N-acetyltransferees; 6: UDP-N-acetylglucosamine pyrophosphorylase; 7: Phosphoacetylglucosamine mutase.
